MNXR156763: Exchange of Gd1A

Reaction: GD1a (homo sapiens) [side 1] = GD1a (homo sapiens) [side 2]
Mass and charge balanced. Transport between compartments.

The same reaction in each source database:
- BiGG EX_gd1a_hs_e (Exchange of Gd1A): GD1a (homo sapiens) [model boundary] = GD1a (homo sapiens) [extracellular]
- BiGG GD1Atg (Transport of Gd1A): GD1a (homo sapiens) [cytosol] = GD1a (homo sapiens) [Golgi]
- BiGG GD1Atn (Transport of Gd1A): GD1a (homo sapiens) [nucleus] = GD1a (homo sapiens) [cytosol]
